# KDR-NRP1-VEGF165 complex

Organism: Homo sapiens
Source: CORUM
Cell line: endothelial cells
Purification: coimmunoprecipitation; surface plasmon resonance
Reference: PMID 17575273

A ternary complex containing NRP1, VEGF165, and KDR is formed both, on the surface of endothelial cells or between tumor cells and endothelial cells, leading to enhanced VEGFR2 signaling (PMID: 11948691). VEGF121 does not promote VEGFR2-NRP1 complex formation (PMID: 17575273). VEGF binding to NRP1 is essential for complex formation between NRP1 and VEGFR2 (PMID: 21653826). VEGF165 is a splice variant of VEGFA.

Subunits (3):
- KDR (kinase insert domain receptor): Vascular endothelial growth factor receptor 2
- NRP1 (neuropilin 1): Neuropilin-1
- VEGFA (vascular endothelial growth factor A): Vascular endothelial growth factor A, long form

Synonyms: NRP1-VEGFR2-VEGF-A165 complex
Functions: angiogenesis; blood vessel development; vasculature development; cell adhesion; vascular endothelial growth factor signaling pathway; vascular endothelial growth factor receptor signaling pathway
